Category: L428
Organism: Homo sapiens
Source: CSPA celltype, cell type

Members (287):
1. AARS1, ABCB1, ABCC5, ACHE, ACP2, ADAM10, ADAM15, ADAM17, ADAM22, ADAM8, ADCY3, ADCY9, ADGRE5, ADGRF1, ALCAM, ANO6, APLP1, APLP2, ATG9A, ATP1B1, ATP1B3, ATP6V0A2, ATRAID, BIRC6, BSG, BST2, BTN2A1, CADM1, CCDC126, CCR4, CCR7, CCT4, CD109, CD151, CD200, CD200R1, CD244, CD274, CD40, CD44, CD46, CD47, CD55, CD58, CD59, CD63, CD70, CD74, CD80, CD82
2. CD83, CD86, CDH8, CDSN, CEMIP2, CLDND1, CLEC2B, CLEC2D, CLU, CNNM4, CNTN1, COLEC12, CR2, CRLF2, CSF1, CTNS, CTSC, CXCL16, CXCR3, DAG1, DCBLD1, DPEP1, DPP4, ECE1, ELFN1, EMB, EMC1, EMP3, ENPP1, ENPP3, ENTPD1, ENTREP3, EPHB1, EPHB2, F2R, F5, FAM171A1, FAM234A, FAS, FGFR1, FGFRL1, GAPDH, GGT1, GOLM1, GOLM2, GPC1, GPR107, GPR155, HLA-DPA1, HLA-DPB1
3. HLA-DQA1, HLA-DQB1, HLA-DQB2, HLA-DRA, HLA-DRB1, HLA-DRB3, HLA-DRB4, HS2ST1, HYOU1, ICAM1, ICAM2, ICAM3, ICAM5, ICOSLG, IFI30, IFNAR1, IFNGR1, IGF1R, IGHG1, IGSF3, IGSF8, IL10RB, IL13RA1, IL17RA, IL18R1, IL1R2, IL2RG, IL3RA, IL4I1, IL5RA, IL6ST, INSR, ITGA2, ITGA4, ITGA6, ITGAV, ITGB1, JAG1, JAM2, JAM3, LAMA3, LAMP1, LAMP2, LIPA, LMAN2, LMBRD1, LNPEP, LRP1, LRP11, LRRC32
4. LRRC4B, LRRC8A, LRRC8B, LY75, M6PR, MELTF, MERTK, MET, MFGE8, MICA, MPZL1, MST1R, NCSTN, NECTIN1, NEO1, NOTCH1, NPTN, NRP2, NTRK1, NUP210, OSTM1, P2RX4, PACC1, PARM1, PCDH1, PDCD1LG2, PDE4B, PIEZO1, PKM, PLD3, PLOD1, PLTP, PLXNA1, PLXNB2, PLXNC1, PON2, PPIAL4C, PPIAL4G, PRNP, PTPRC, PTPRF, PTPRG, PTPRJ, PTPRM, PTPRS, RNF149, RPL28, RPL32, RPL35, RPLP2
5. RPN1, RPS23, RTN4, S1PR1, S1PR2, S1PR4, SCARB1, SCARB2, SDK1, SEL1L, SEMA4B, SEMA4C, SEMA4D, SEZ6L2, SGCE, SIGLEC6, SLAMF1, SLC11A2, SLC12A2, SLC12A9, SLC15A4, SLC19A1, SLC19A2, SLC1A4, SLC1A5, SLC22A4, SLC22A5, SLC26A2, SLC29A1, SLC29A2, SLC2A1, SLC2A13, SLC2A5, SLC38A1, SLC39A10, SLC39A14, SLC39A6, SLC3A2, SLC44A2, SLC46A1, SLC4A7, SLC7A1, SLC9A1, SLC9A7, SLCO3A1, SLIT3, SNRPD2, SORL1, SORT1, SPPL2B
6. SQOR, SSR2, ST3GAL1, STIM1, STT3A, STT3B, SYPL1, TENM3, TFRC, TGFB1, THBS1, TLR2, TM9SF1, TM9SF3, TMED4, TMED9, TMEM106B, TMEM248, TMEM30A, TMEM63B, TMEM87A, TMEM87B, TNFRSF11A, TNFRSF8, TPI1, TRHR, TSPAN13, TSPAN3, TSPAN33, TSPAN8, TUBB, ULBP2, ULBP3, VIM, VTN, WDR13, ZNF844